# PR:P54199

Organism: Saccharomyces cerevisiae
Source: iPTMnet
Note: the organism is that of the substrates

Substrates (phosphorylation sites) (1):
- SPC105 (kinetochore-microtubule binding complex subunit SPC105): T149 (PRO); T172 (PRO); T235 (PRO); PMID 22521787
